EC 3.5.1.12: biotinidase (BRENDA) (part 2 of 2)
Reaction: Biotin amide + H2O = biotin + NH3
Application in Homo sapiens: medicine (plasma biotinidase activity assay for diagnosis and screen newborn infants for biotinidase deficiency, treatment of inborn metabolism errors with large doses of biotin) [Wastell 1984, Craft 1985, Ebrahim 1986, Chauhan 1986, Hayakawa 1986, Wolf 1990, Garganta 1990, Hart 1991, Evangelatos 1993, Hymes 1997, Livaniou 1997]; medicine (naturally occuring missense mutations result in biotinidase deficiency, an autosomal recessively inherited disorder in which affected individuals have multiple carboxylase deficiency due to secondary deficiency of free biotin) [Swango 2000]; medicine (thirteen novel mutations in children with biotinidase deficiency. Biotinidase deficiency is a defect in the recycling of the vitamin biotin. Biotin supplementation can markedly improve the neurological and cutaneous symptoms of affected children and prevents symptoms in children identified by newborn screening or treated since birth) [Wolf 2005a]; medicine (serum biotinidase is a sensitive and specific biochemical marker of hepatic dysfunction) [Faith 2007]; diagnostics (BTD is a potential serological biomarker for the detection of breast cancer to use with plasma) [Kang 2010]; diagnostics (BTD is a biomarker for the hepatic glycogen storage disease, overview) [Angaroni 2010]; diagnostics (loss of overall biotinidase expression is a marker for papillary thyroid cancer aggressiveness acting as a predictor of disease progression and prognosis) [So 2012]
Names used in Homo sapiens: biocytin hydrolyzing amidase [Oizumi 1991]; BTD [Kobza 2008, Kang 2010, Angaroni 2010, Milankovics 2010]; biotinyl-hydrolase [Milankovics 2007]; biotinidase [Vlachos 2008, Yilmaz 2009, Perez-Monjaras 2008, Xia 2011]

Protein in Rattus norvegicus: studied in [Abraham 2004, Korkmazer 2006]; LES rat [Hayakawa 2006]; Wistar albino [Arslan 2009]
Substrates and products in Rattus norvegicus: biotinyl-6-aminoquinoline + H2O -> biotin + 6-aminoquinoline [Hayakawa 2006]; N-biotinyl-p-aminobenzoate + ? -> p-aminobenzoate + biotin [Arslan 2009]
Inhibitors (-) in Rattus norvegicus: biotin (competitive) [Hayakawa 2006]; PCMB (noncompetitive) [Hayakawa 2006]; Valproic acid (200-600 mg/kg) [Korkmazer 2006]
KM in Rattus norvegicus: 0.75 mM for Biotinyl-6-aminoquinoline (pH 7.0, 37°C, enzyme from upper labial skin, male rat) [Hayakawa 2006]; 1.18 mM for Biotinyl-6-aminoquinoline (pH 7.0, 37°C, enzyme from upper labial skin, female rat) [Hayakawa 2006]; 1.71 mM for Biotinyl-6-aminoquinoline (pH 7.0, 37°C, enzyme from bone marrow, male rat) [Hayakawa 2006]; 1.82 mM for Biotinyl-6-aminoquinoline (pH 7.0, 37°C, enzyme from lower labial skin, female rat) [Hayakawa 2006]; 1.87 mM for Biotinyl-6-aminoquinoline (pH 7.0, 37°C, enzyme from diaphragm, female rat) [Hayakawa 2006]; 1.87 mM for Biotinyl-6-aminoquinoline (pH 7.0, 37°C, enzyme from diaphragm, male rat) [Hayakawa 2006]; 2.43 mM for Biotinyl-6-aminoquinoline (pH 7.0, 37°C, enzyme from cerebrum, male rat) [Hayakawa 2006]; 2.67 mM for Biotinyl-6-aminoquinoline (pH 7.0, 37°C, enzyme from small intestine, female rat) [Hayakawa 2006]; 2.97 mM for Biotinyl-6-aminoquinoline (pH 7.0, 37°C, enzyme from cerebrum, female rat) [Hayakawa 2006]; 3.36 mM for Biotinyl-6-aminoquinoline (pH 7.0, 37°C, enzyme from stomach, male rat) [Hayakawa 2006]; 3.69 mM for Biotinyl-6-aminoquinoline (pH 7.0, 37°C, enzyme from lung, female rat) [Hayakawa 2006]; 3.7-5 mM for Biotinyl-6-aminoquinoline (pH 7.0, 37°C, enzyme from large intestine, female rat) [Hayakawa 2006]; 3.87 mM for Biotinyl-6-aminoquinoline (pH 7.0, 37°C, enzyme from pancreatic head, female rat) [Hayakawa 2006]; 3.88 mM for Biotinyl-6-aminoquinoline (pH 7.0, 37°C, enzyme from stomach (corpus), male rat) [Hayakawa 2006]; 3.9 mM for Biotinyl-6-aminoquinoline (pH 7.0, 37°C, enzyme from uterus, female rat) [Hayakawa 2006]; 4.15 mM for Biotinyl-6-aminoquinoline (pH 7.0, 37°C, enzyme from bone marrow, female rat) [Hayakawa 2006]; 4.17 mM for Biotinyl-6-aminoquinoline (pH 7.0, 37°C, enzyme from cerebellum, female rat) [Hayakawa 2006]; 4.17 mM for Biotinyl-6-aminoquinoline (pH 7.0, 37°C, enzyme from cerebellum, male rat) [Hayakawa 2006]; 4.27 mM for Biotinyl-6-aminoquinoline (pH 7.0, 37°C, enzyme from large intestine, male rat) [Hayakawa 2006]; 4.39 mM for Biotinyl-6-aminoquinoline (pH 7.0, 37°C, enzyme from cerebrum, male rat) [Hayakawa 2006]; 4.39 mM for Biotinyl-6-aminoquinoline (pH 7.0, 37°C, enzyme from pancreatic tail, female rat) [Hayakawa 2006]; 4.63 mM for Biotinyl-6-aminoquinoline (pH 7.0, 37°C, enzyme from cerebrum, female rat) [Hayakawa 2006]; 4.77 mM for Biotinyl-6-aminoquinoline (pH 7.0, 37°C, enzyme from lower labial skin, male rat) [Hayakawa 2006]; 4.77 mM for Biotinyl-6-aminoquinoline (pH 7.0, 37°C, enzyme from tigh muscle, male rat) [Hayakawa 2006]
KM in Rattus norvegicus: 5.41 mM for Biotinyl-6-aminoquinoline (pH 7.0, 37°C, enzyme from spleen, female rat) [Hayakawa 2006]; 5.45 mM for Biotinyl-6-aminoquinoline (pH 7.0, 37°C, enzyme from ovary, female rat) [Hayakawa 2006]; 5.49 mM for Biotinyl-6-aminoquinoline (pH 7.0, 37°C, enzyme from heart, male rat) [Hayakawa 2006]; 5.81 mM for Biotinyl-6-aminoquinoline (pH 7.0, 37°C, enzyme from small intestine (jejunum), male rat) [Hayakawa 2006]; 6.17 mM for Biotinyl-6-aminoquinoline (pH 7.0, 37°C, enzyme from testis, male rat) [Hayakawa 2006]; 6.25 mM for Biotinyl-6-aminoquinoline (pH 7.0, 37°C, enzyme from tigh muscle, female rat) [Hayakawa 2006]; 6.76 mM for Biotinyl-6-aminoquinoline (pH 7.0, 37°C, enzyme from liver, female rat) [Hayakawa 2006]; 7.75 mM for Biotinyl-6-aminoquinoline (pH 7.0, 37°C, enzyme from small intestine (duodenum), male rat) [Hayakawa 2006]; 7.91 mM for Biotinyl-6-aminoquinoline (pH 7.0, 37°C, enzyme from lung, male rat) [Hayakawa 2006]; 7.97 mM for Biotinyl-6-aminoquinoline (pH 7.0, 37°C, enzyme from kidney, female rat) [Hayakawa 2006]; 8.23 mM for Biotinyl-6-aminoquinoline (pH 7.0, 37°C, enzyme from liver, male rat) [Hayakawa 2006]; 8.58 mM for Biotinyl-6-aminoquinoline (pH 7.0, 37°C, enzyme from spleen, male rat) [Hayakawa 2006]; 10.1 mM for Biotinyl-6-aminoquinoline (pH 7.0, 37°C, enzyme from esophagus, female rat) [Hayakawa 2006]; 10.1 mM for Biotinyl-6-aminoquinoline (pH 7.0, 37°C, enzyme from esophagus, male rat) [Hayakawa 2006]; 11 mM for Biotinyl-6-aminoquinoline (pH 7.0, 37°C, enzyme from abdominal skin, female rat) [Hayakawa 2006]; 11.6 mM for Biotinyl-6-aminoquinoline (pH 7.0, 37°C, enzyme from stomach (pylori), female rat) [Hayakawa 2006]; 11.6 mM for Biotinyl-6-aminoquinoline (pH 7.0, 37°C, enzyme from stomach, male rat) [Hayakawa 2006]; 11.9 mM for Biotinyl-6-aminoquinoline (pH 7.0, 37°C, enzyme from abdominal skin, male rat) [Hayakawa 2006]; 11.9 mM for Biotinyl-6-aminoquinoline (pH 7.0, 37°C, enzyme from kidney, male rat) [Hayakawa 2006]; 12.1 mM for Biotinyl-6-aminoquinoline (pH 7.0, 37°C, enzyme from small intestine (ileum), male rat) [Hayakawa 2006]; 19.2 mM for Biotinyl-6-aminoquinoline (pH 7.0, 37°C, enzyme from pancreatic head, male rat) [Hayakawa 2006]; 21.7 mM for Biotinyl-6-aminoquinoline (pH 7.0, 37°C, enzyme from pancreatic tail, male rat) [Hayakawa 2006]; 24.1 mM for Biotinyl-6-aminoquinoline (pH 7.0, 37°C, enzyme from heart, female rat) [Hayakawa 2006]
Source tissue in Rattus norvegicus: blood plasma (increased plasma biotinidase activity in rats with paracetamol-induced acute liver injury. The increase may serve as an indicator of paracetamol-induced acute liver injury in the rat) [Abraham 2004]; bone marrow [Hayakawa 2006]; cerebellum [Hayakawa 2006]; cerebrum [Hayakawa 2006]; diaphragm [Hayakawa 2006]; esophagus [Hayakawa 2006]; heart [Hayakawa 2006]; kidney [Hayakawa 2006]; large intestine [Hayakawa 2006]; liver [Hayakawa 2006, Korkmazer 2006, Arslan 2009]; lung [Hayakawa 2006]; muscle [Hayakawa 2006]; ovary [Hayakawa 2006]; pancreas [Hayakawa 2006]; skin [Hayakawa 2006]; skin (abdominal) [Hayakawa 2006]; small intestine [Hayakawa 2006]; spleen [Hayakawa 2006]; stomach [Hayakawa 2006]; testis [Hayakawa 2006]; uterus [Hayakawa 2006]; serum [Korkmazer 2006, Arslan 2009]
Names used in Rattus norvegicus: biotinidase [Arslan 2009]

Protein in Sus scrofa: pig [Thoma 1954, Knappe 1963, Moss 1971, Wastell 1984, Chauhan 1986, Wolf 1990]; studied in [Oizumi 1990, Oizumi 1991, Hymes 1997]
Natural substrates and products in Sus scrofa: biotin amide + H2O -> ? (soluble bound biotin) [Thoma 1954]; epsilon-N-biotinyl-L-lysine + H2O -> ? (biocytin, soluble bound biotin) [Thoma 1954]; biotin amide + H2O -> ? [Knappe 1963, Moss 1971, Wastell 1984, Chauhan 1986, Oizumi 1990, Oizumi 1991, Hymes 1997]; epsilon-N-biotinyl-L-lysine + H2O -> ? [Knappe 1963, Moss 1971, Wastell 1984, Chauhan 1986, Wolf 1990, Oizumi 1990, Oizumi 1991, Hymes 1997]; biotin amide + H2O -> ? (cleaves D-biotinylamides and esters, recycling of the vitamin) [Wolf 1990]
Substrates and products in Sus scrofa: biotin methyl ester + H2O -> ? [Thoma 1954, Knappe 1963, Moss 1971]; biotinyl-L-aspartate + H2O -> biotin + L-aspartate [Thoma 1954, Knappe 1963, Moss 1971]; epsilon-N-biotinyl-L-lysine + H2O => biotin + L-lysine (biocytin, soluble bound biotin) [Thoma 1954]; N-biotinyl-beta-alanine + H2O -> biotin + beta-alanine [Thoma 1954, Knappe 1963, Moss 1971, Wolf 1990]; p-(N-biotinylamino)benzoic acid + H2O => biotin + p-aminobenzoic acid [Thoma 1954, Knappe 1963, Moss 1971, Chauhan 1986, Hymes 1997]; 1'-N-methoxycarbonyl-biocytin + H2O -> 1-N-methoxycarbonyl-biotin + L-lysine [Knappe 1963, Moss 1971]; 2-(N-biotinyl)-amino-5-nitro-benzoic acid + H2O -> biotin + 2-amino-5-nitrobenzoic acid [Knappe 1963]; 3-(N-biotinyl)-amino-6-nitrobenzoic acid + H2O -> biotin + 3-amino-6-nitrobenzoic acid [Knappe 1963]; epsilon-N-biotinyl-L-lysine + H2O => biotin + L-lysine [Knappe 1963, Moss 1971, Wastell 1984, Chauhan 1986, Wolf 1990, Oizumi 1990, Oizumi 1991, Hymes 1997]; N-(1'-N-methoxycarbonyl-biotinyl)p-aminobenzoic acid + H2O -> 1-N-methoxycarbonyl-biotin + 4-aminobenzoic acid [Knappe 1963]; biotinyl-4-aminobenzoic acid + H2O -> biotin + 4-aminobenzoic acid [Wastell 1984, Wolf 1990]; N-biotinyl-3-aminobenzoic acid + H2O -> biotin + 3-aminobenzoic acid [Chauhan 1986, Wolf 1990]
Metals and ions in Sus scrofa: Mg2+ (activator might be need to give full release of biotin, erratic effect) [Thoma 1954]; Zn2+ (activator might be need to give full release of biotin, erratic effect) [Thoma 1954]
Inhibitors (-) in Sus scrofa: biotin (competitive inhibition at acidic pH, no inhibition at ph 7.4 with p-(N-biotinylamino)benzoic acid as substrate) [Knappe 1963, Wastell 1984, Chauhan 1986, Wolf 1990, Hymes 1997]; diisopropylfluorophosphate [Knappe 1963, Moss 1971, Wolf 1990]; iodoacetamide [Knappe 1963]; p-hydroxymercuribenzoate [Knappe 1963, Wolf 1990, Hymes 1997]; monoiodoacetate [Wolf 1990, Hymes 1997]; diisopropylfluorophosphate (no inhibition of biotinidase from brain) [Oizumi 1990]
KM in Sus scrofa: 0.0042 mM for p-(N-biotinylamino)benzoic acid [Knappe 1963]; 0.016 mM for epsilon-N-biotinyl-L-lysine [Knappe 1963, Wastell 1984]; 0.85 mM for N-(1'-N-methoxycarbonyl-biotinyl)p-aminobenzoic acid [Knappe 1963]; 5 mM for 1'-N-methoxycarbonyl-biocytin [Knappe 1963]; 0.008 mM for epsilon-N-biotinyl-L-lysine [Wastell 1984]; 0.01 mM for epsilon-N-biotinyl-L-lysine (porcine liver) [Wastell 1984, Chauhan 1986]; 0.01 mM for biotinyl-4-aminobenzoic acid (porcine liver, human serum) [Wastell 1984]; 0.055 mM for biotinyl-4-aminobenzoic acid (porcine serum) [Wastell 1984, Wolf 1990]; 0.008 mM for epsilon-N-biotinyl-L-lysine (serum) [Chauhan 1986, Wolf 1990]; 0.016 mM for epsilon-N-biotinyl-L-lysine (kidney) [Chauhan 1986]; 0.01 mM for biotinyl-4-aminobenzoic acid [Hymes 1997]
Specific activity in Sus scrofa: 0.2-0.3 µmol/min/mg [Knappe 1963]
Localisation in Sus scrofa: cytoplasm [Oizumi 1990, Oizumi 1991]
Source tissue in Sus scrofa: kidney [Thoma 1954, Knappe 1963, Moss 1971, Wastell 1984, Wolf 1990, Hymes 1997]; liver [Thoma 1954, Knappe 1963, Moss 1971, Wastell 1984, Chauhan 1986, Wolf 1990, Oizumi 1990, Hymes 1997]; heart [Knappe 1963]; blood (serum, plasma, leukocytes) [Wastell 1984, Chauhan 1986, Wolf 1990, Oizumi 1991, Hymes 1997]; brain (cerebrum, cerebellum, medulla) [Oizumi 1990]; brain [Oizumi 1991, Hymes 1997]
Subunits in Sus scrofa: monomer (1 * 68000, SDS-PAGE) [Chauhan 1986, Oizumi 1990]; monomer [Wolf 1990]
Molecular weight in Sus scrofa: 68000 Da [Chauhan 1986]; 76000 Da (gel filtration, SDS-PAGE) [Chauhan 1986]; 115000 Da (gel filtration) [Chauhan 1986, Wolf 1990]; 76000 Da [Wolf 1990]; 68000 Da (SDS-PAGE) [Oizumi 1990]; 70000 Da (gel permeation, nondenaturating) [Oizumi 1990]; 76000 Da (glycoprotein with 59000 Da polypeptide core , SDS-PAGE) [Oizumi 1991]
pH optimum in Sus scrofa: 6.8-7 [Thoma 1954]; 6 [Knappe 1963]
pH range in Sus scrofa: 5-8.5 [Thoma 1954]; 4.5-7.5 [Knappe 1963]
Temperature optimum in Sus scrofa: 38 °C [Thoma 1954]
Thermal stability in Sus scrofa: 60-70 °C [Chauhan 1986]; 60-70 °C (denaturation after 30 min at 60°C) [Wolf 1990]; 60-70 °C (stable up to 30 min) [Hymes 1997]
Storage in Sus scrofa: 15°C enzyme solution with toluene, for a week or more without appreciable loss of activity [Thoma 1954]; -20°C, mercaptoethanol, a few months without loss of activity [Knappe 1963]
Organic solvents in Sus scrofa: Ethanol (no loss of enzyme occurs in 10% at 0°C, at 50% all activity lost) [Thoma 1954]
Application in Sus scrofa: analysis (identification of the site of carboxylation of the biotinyl prosthetic group of several biotin enzymes) [Moss 1971]

Protein in Rattus rattus: rat [Knappe 1963, Chauhan 1986, Wolf 1990, Oizumi 1990, Nilsson 1993, Nilsson 1994, Hymes 1997]
Natural substrates and products in Rattus rattus: biotin amide + H2O -> ? [Knappe 1963, Chauhan 1986, Wolf 1990, Oizumi 1990, Nilsson 1993, Nilsson 1994, Hymes 1997]; epsilon-N-biotinyl-L-lysine + H2O -> ? [Knappe 1963, Chauhan 1986, Wolf 1990, Oizumi 1990, Nilsson 1993, Nilsson 1994, Hymes 1997]; epsilon-N-(D,L-lipoyl)-L-lysine + H2O -> ? [Nilsson 1993, Nilsson 1994]
Substrates and products in Rattus rattus: epsilon-N-biotinyl-L-lysine + H2O => biotin + L-lysine [Knappe 1963, Chauhan 1986, Wolf 1990, Oizumi 1990, Nilsson 1993, Nilsson 1994, Hymes 1997]; p-(N-biotinylamino)benzoic acid + H2O -> biotin + p-aminobenzoic acid [Knappe 1963, Chauhan 1986, Nilsson 1993, Nilsson 1994, Hymes 1997]; (N-D,L-lipoyl-p-aminobenzoic acid) + H2O -> ? [Nilsson 1993, Nilsson 1994]; lipoyl-4-aminobenzoic acid + H2O -> ? [Nilsson 1994]; lipoyllysine + H2O -> ? [Nilsson 1994]
Inhibitors (-) in Rattus rattus: diisopropylfluorophosphate [Knappe 1963, Wolf 1990, Oizumi 1990, Nilsson 1994]; p-hydroxymercuribenzoate [Knappe 1963, Wolf 1990, Nilsson 1994, Hymes 1997]; CuCl2 [Chauhan 1986, Wolf 1990, Nilsson 1994]; Hg2+ [Nilsson 1994]
KM in Rattus rattus: 0.69 mM for lipoyl-4-aminobenzoic acid + (pH 9.5) [Nilsson 1994]; 1.3 mM for lipoyllysine [Nilsson 1994]; 1.3 mM for lipoyl-4-aminobenzoic acid + (pH 6.0) [Nilsson 1994]; 0.015 mM for p-(N-biotinylamino)benzoic acid (crude liver extract) [Hymes 1997]
Localisation in Rattus rattus: mitochondrion [Chauhan 1986, Nilsson 1994]; microsome (rough endoplasmatic reticulum and Golgi apparatus) [Wolf 1990, Hymes 1997]; cytoplasm [Oizumi 1990]; microsome [Oizumi 1990, Nilsson 1994]
Source tissue in Rattus rattus: heart [Knappe 1963]; kidney [Knappe 1963, Wolf 1990, Nilsson 1994, Hymes 1997]; liver [Knappe 1963, Chauhan 1986, Wolf 1990, Oizumi 1990, Nilsson 1993, Nilsson 1994, Hymes 1997]; blood (serum, plasma, leukocytes) [Chauhan 1986, Wolf 1990, Nilsson 1993, Nilsson 1994, Hymes 1997]; small intestine [Chauhan 1986, Wolf 1990, Nilsson 1994]; stomach [Chauhan 1986]; brain [Oizumi 1990, Nilsson 1994, Hymes 1997]; large intestine [Nilsson 1994]; lung [Nilsson 1994]; pancreas [Nilsson 1994, Hymes 1997]; spleen [Nilsson 1994]
pH optimum in Rattus rattus: 6 [Knappe 1963]; 5.5 (lipoyllysine as substrate) [Nilsson 1994]; 6 (enzyme from plasma, liver enzyme has 2 pH optima at pH 6.0 and pH 9.5 with lipoyl-p-aminobenzoic acid as substrate) [Nilsson 1994]; 9.5 (liver enzyme has 2 pH optima at pH 6.0 and pH 9.5 with lipoyl-p-aminobenzoic acid as substrate) [Nilsson 1994]
pH stability in Rattus rattus: 6-9.5 [Nilsson 1994]
Thermal stability in Rattus rattus: 60-70 °C [Chauhan 1986, Nilsson 1994, Hymes 1997]; 60-70 °C (stable up to 60°C, stable 30 min at 60°C, at 70°C activity decreases after 10 min to 20-50% of the initial value) [Wolf 1990]
Names used in Rattus rattus: lipoamidase (not yet given an EC number, seems to be identical with biotinidase) [Nilsson 1993, Nilsson 1994]; lipolysine hydrolase (not yet given an EC number, seems to be identical with biotinidase) [Nilsson 1993, Nilsson 1994]

Protein in Lacticaseibacillus casei: studied in [Knappe 1963, Moss 1971, Wolf 1990]; Shirota strain [Hayakawa 2006]
Natural substrates and products in Lacticaseibacillus casei: biotin amide + H2O -> ? [Knappe 1963, Moss 1971, Wolf 1990]; epsilon-N-biotinyl-L-lysine + H2O -> ? [Knappe 1963, Moss 1971, Wolf 1990]
Substrates and products in Lacticaseibacillus casei: 2-(N-biotinyl)-amino-5-nitro-benzoic acid + H2O -> biotin + 2-amino-5-nitrobenzoic acid [Knappe 1963]; 3-(N-biotinyl)-amino-6-nitrobenzoic acid + H2O -> biotin + 3-amino-6-nitrobenzoic acid [Knappe 1963]; biotin methyl ester + H2O -> ? [Knappe 1963, Moss 1971]; biotinyl-L-aspartate + H2O -> biotin + L-aspartate [Knappe 1963, Moss 1971]; epsilon-N-biotinyl-L-lysine + H2O => biotin + L-lysine [Knappe 1963, Moss 1971, Wolf 1990]; N-biotinyl-beta-alanine + H2O -> biotin + beta-alanine [Knappe 1963, Moss 1971, Wolf 1990]; p-(N-biotinylamino)benzoic acid + H2O => biotin + p-aminobenzoic acid [Knappe 1963, Moss 1971]; biotinyl-6-aminoquinoline + H2O -> biotin + 6-aminoquinoline [Hayakawa 2006]
Inhibitors (-) in Lacticaseibacillus casei: biotin (competitive inhibition at acidic pH, no inhibition at ph 7.4 with p-(N-biotinylamino)benzoic acid as substrate) [Knappe 1963, Wolf 1990]; diisopropylfluorophosphate [Knappe 1963, Moss 1971, Wolf 1990]; p-hydroxymercuribenzoate (not inhibited) [Wolf 1990]; lipoic acid (competitive) [Hayakawa 2006]
KM in Lacticaseibacillus casei: 0.02 mM for p-(N-biotinylamino)benzoic acid [Knappe 1963]; 0.00383 mM for Biotinyl-6-aminoquinoline (pH 7.0, 37°C, enzyme from supernatant fraction) [Hayakawa 2006]; 0.00556 mM for Biotinyl-6-aminoquinoline (pH 7.0, 37°C, enzyme from membrane fraction) [Hayakawa 2006]
Localisation in Lacticaseibacillus casei: membrane [Hayakawa 2006]
pH optimum in Lacticaseibacillus casei: 7 [Knappe 1963]
pH range in Lacticaseibacillus casei: 5.3-9.5 [Knappe 1963]
Storage in Lacticaseibacillus casei: -20°C, phosphate buffer pH 7.5, a few months [Knappe 1963]
Organic solvents in Lacticaseibacillus casei: urea (50% activity in 3 M solution) [Knappe 1963]

Protein in Enterococcus faecalis: studied in [Knappe 1963, Moss 1971, Craft 1985, Chauhan 1986, Wolf 1990]
Natural substrates and products in Enterococcus faecalis: biotin amide + H2O -> ? [Knappe 1963, Moss 1971, Craft 1985, Chauhan 1986, Wolf 1990]; epsilon-N-biotinyl-L-lysine + H2O -> ? [Knappe 1963, Moss 1971, Craft 1985, Chauhan 1986, Wolf 1990]
Substrates and products in Enterococcus faecalis: biotin methyl ester + H2O -> ? [Knappe 1963, Moss 1971]; biotinyl-L-aspartate + H2O -> biotin + L-aspartate [Knappe 1963, Moss 1971]; epsilon-N-biotinyl-L-lysine + H2O => biotin + L-lysine [Knappe 1963, Moss 1971, Craft 1985, Chauhan 1986, Wolf 1990]; N-biotinyl-beta-alanine + H2O -> biotin + beta-alanine [Knappe 1963, Moss 1971, Wolf 1990]; p-(N-biotinylamino)benzoic acid + H2O => biotin + p-aminobenzoic acid [Knappe 1963, Moss 1971, Craft 1985, Chauhan 1986]
Inhibitors (-) in Enterococcus faecalis: biotin (competitive inhibition at acidic pH, no inhibition at ph 7.4 with p-(N-biotinylamino)benzoic acid as substrate) [Knappe 1963, Chauhan 1986, Wolf 1990]; p-hydroxymercuribenzoate (not inhibited) [Wolf 1990]

Protein in Cavia porcellus: guinea pig [Oizumi 1990, Nilsson 1993, Nilsson 1994]
Natural substrates and products in Cavia porcellus: biotin amide + H2O -> ? [Oizumi 1990, Nilsson 1993, Nilsson 1994]; epsilon-N-biotinyl-L-lysine + H2O -> ? [Oizumi 1990, Nilsson 1993, Nilsson 1994]
Substrates and products in Cavia porcellus: epsilon-N-biotinyl-L-lysine + H2O => biotin + L-lysine [Oizumi 1990, Nilsson 1993, Nilsson 1994]
Localisation in Cavia porcellus: cytoplasm [Oizumi 1990]; microsome [Oizumi 1990, Nilsson 1994]
Source tissue in Cavia porcellus: brain [Oizumi 1990, Nilsson 1994]; liver [Oizumi 1990, Nilsson 1993, Nilsson 1994]
Names used in Cavia porcellus: lipoamidase [Nilsson 1993]; lipoamidase (biotinidase and lipoamidase can be separated from each other) [Nilsson 1994]

Protein in Gallus sp.: chicken [Thoma 1954]
Natural substrates and products in Gallus sp.: biotin amide + H2O -> ? [Thoma 1954]; epsilon-N-biotinyl-L-lysine + H2O -> ? [Thoma 1954]
Substrates and products in Gallus sp.: biotin methyl ester + H2O -> ? [Thoma 1954]; biotinyl-L-aspartate + H2O -> biotin + L-aspartate [Thoma 1954]; epsilon-N-biotinyl-L-lysine + H2O => biotin + L-lysine [Thoma 1954]; N-biotinyl-beta-alanine + H2O -> biotin + beta-alanine [Thoma 1954]; p-(N-biotinylamino)benzoic acid + H2O => biotin + p-aminobenzoic acid [Thoma 1954]
Source tissue in Gallus sp.: pancreas [Thoma 1954]

Protein in Mus musculus: studied in [James 2006, Hayakawa 2006]
Substrates and products in Mus musculus: biotinylamidopropyl-N,N-(dipicolyl)amine and N,N-(dipicolyl)biotinamine are resistant to biotinidase activity [James 2006]; N,N-(dipicolyl)biotinamido-Boc-lysine + H2O -> N,N-(dipicolyl)biotinamine + Boc-L-lysine [James 2006]; biotinyl-6-aminoquinoline + H2O -> biotin + 6-aminoquinoline [Hayakawa 2006]
KM in Mus musculus: 0.0167 mM for Biotinyl-6-aminoquinoline (pH 7.0, 37°C, enzyme from membrane and supernatant fraction) [Hayakawa 2006]
Source tissue in Mus musculus: blood [James 2006]; kidney [Hayakawa 2006]

Protein in Oryctolagus cuniculus: rabbit [Oizumi 1990, Nilsson 1993]
Natural substrates and products in Oryctolagus cuniculus: biotin amide + H2O -> ? [Oizumi 1990, Nilsson 1993]
Substrates and products in Oryctolagus cuniculus: epsilon-N-biotinyl-L-lysine + H2O => biotin + L-lysine [Oizumi 1990, Nilsson 1993]
Localisation in Oryctolagus cuniculus: cytoplasm [Oizumi 1990]
Source tissue in Oryctolagus cuniculus: brain [Oizumi 1990]

Protein in no activity in Lactobacillus arabinosus: studied in [Thoma 1954, Knappe 1963]; ATCC 8014 [Ebrahim 1986]

Protein in Lacticaseibacillus casei Shirota: Shirota strain [Hayakawa 2006]
Substrates and products in Lacticaseibacillus casei Shirota: biotinyl-6-aminoquinoline + H2O -> biotin + 6-aminoquinoline [Hayakawa 2006]

Protein in no activity in Achromobacter sp.: studied in [Knappe 1963]

References:
[Thoma 1954] Thoma, R.W.; Peterson, W.H. The enzymatic degradation of soluble bound biotin (1954), J. Biol. Chem., 210, 569-579.
[Knappe 1963] Knappe, J.; Bruemer, W.; Biederbick, K. Reinigung und Eigenschaften der Biotinidase aus Schweinenieren und Lactobacillus casei (1963), Biochem. Z., 338, 599-613.
[Moss 1971] Moss, J.; Lane, M.D. The biotin-dependent enzymes (1971), Adv. Enzymol. Relat. Areas Mol. Biol., 35, 321-442.
[Wastell 1984] Wastell, H.; Dale, G.; Bartlett, K. A sensitive fluorimetric rate assay for biotinidase using a new derivative of biotin, biotynyl-6-aminoquinoline (1984), Anal. Biochem., 140, 69-73.
[Craft 1985] Craft, D.V.; Goss, N.H.; Chandramouli, N.; Wood, H.G. Purification of biotinidase from human plasma and its activity on biotinyl peptides (1985), Biochemistry, 24, 2471-2476.
[Ebrahim 1986] Ebrahim, H.; Dakshinamurti, K. A fluorometric assay for biotinidase (1986), Anal. Biochem., 154, 282-286.
[Chauhan 1986] Chauhan, J.; Dakshinamurti, K. Purification and characterization of human serum biotinidase (1986), J. Biol. Chem., 261, 4268-4275.
[Hayakawa 1986] Hayakawa, K.; Oizumi, J. Determination of biotinidase activity by liquid chromatography with fluorometric detection (1986), J. Chromatogr., 383, 148-152.
[Wolf 1990] Wolf, B.; Hymes, J.; Heard, G.S. Biotinidase (1990), Methods Enzymol., 184, 103-111.
[Garganta 1990] Garganta, C.L.; Wolf, B. Lipoamidase activity in human serum is due to biotinidase (1990), Clin. Chim. Acta, 189, 313-326.
[Oizumi 1990] Oizumi, J.; Hayakawa, K. Biotinidase in the porcine cerebrum (1990), Arch. Biochem. Biophys., 278, 381-385.
[Hart 1991] Hart, P.S.; Hymes, J.; Wolf, B. Isoforms of human serum biotinidase (1991), Clin. Chim. Acta, 197, 257-264.
[Oizumi 1991] Oizumi, J.; Hayakawa, K. Enkephalin hydrolysis by human serum biotinidase (1991), Biochim. Biophys. Acta, 1074, 433-438.
[Evangelatos 1993] Evangelatos, S.A.; Kakabakos, S.E.; Evangelatos, G.P.; Ithakissios, D.S. Determination of serum biotinidase activity with biotinyl derivatives of iodotyramines as substrates (1993), J. Pharm. Sci., 82, 1228-1231.
[Nilsson 1993] Nilsson, L.; Kagedal, B. Co-purification of human serum lipoamidase and biotinidase:evidence that the two enzyme activities are due to the same enzyme protein (1993), Biochem. J., 291, 545-551.
[Nilsson 1994] Nilsson, L.; Kagedal, B. Lipoamidase and biotinidase activities in the rat: Tissue distribution and intracellular localization (1994), Eur. J. Clin. Chem. Clin. Biochem., 32, 501-509.
[Hymes 1997] Hymes, J.; Fleischhauer, K.; Wolf, B. Biotinidase in serum and tissues (1997), Methods Enzymol., 279, 422-435.
[Livaniou 1997] Livaniou, E.; Kakabakos, S.E.; Evangelatos, S.A.; Evangelatos, G.P.; Ithakissios, D. Determination of serum biotinidase activity with radioiodinated biotinylamide analogs (1997), Methods Enzymol., 279, 442-451.
[Swango 2000] Swango, K.L.; Hymes, J.; Brown, P.; Wolf, B. Amino acid homologies between human biotinidase and bacterial aliphatic amidases: putative identification of the active site of biotinidase (2000), Mol. Genet. Metab., 69, 111-115.
[James 2006] James, S.; Maresca, K.P.; Allis, D.G.; Valliant, J.F.; Eckelman, W.; Babich, J.W.; Zubieta, J. Extension of the single amino acid chelate concept (SAAC) to bifunctional biotin analogues for complexation of the M(CO)3(+1) Core (M = Tc and Re): syntheses, characterization, biotinidase stability, and avidin binding (2006), Bioconjug. Chem., 17, 579-589.
[Abraham 2004] Abraham, P. Increased plasma biotinidase activity in rats with paracetamol-induced acute liver injury (2004), Clin. Chim. Acta, 349, 61-65.
[Wolf 2005a] Wolf, B.; Jensen, K.P.; Barshop, B.; Blitzer, M.; Carlson, M.; Goudie, D.R.; Gokcay, G.H.; Demirkol, M.; Baykal, T.; Demir, F.; Quary, S.; Shih, L.Y.; Pedro, H.F.; Chen, T.H.; Slonim, A.E. Biotinidase deficiency: novel mutations and their biochemical and clinical correlates (2005), Hum. Mutat., 25, 413.
[Hayakawa 2006] Hayakawa, K.; Guo, L.; Terentyeva, E.A.; Li, X.K.; Kimura, H.; Hirano, M.; Yoshikawa, K.; Nagamine, T.; Katsumata, N.; Ogata, T.; Tanaka, T. Determination of specific activities and kinetic constants of biotinidase and lipoamidase in LEW rat and Lactobacillus casei (Shirota) (2006), J. Chromatogr. B, 844, 240-250.
[Korkmazer 2006] Korkmazer, N.; Vurucu, S.; Demirkaya, E.; Unay, B.; Kul, M.; Akin, R.; Gokcay, E. Serum and liver tissue biotinidase enzyme activity in rats which were administrated to valproic acid (2006), Brain Dev., 28, 515-520.
[Faith 2007] Faith, M.; Eapen, C.E.; Wilfred, G.; Ramachandran, J.; Jacob, M. Serum biotinidase is a sensitive and specific biochemical marker of hepatic dysfunction: A preliminary report (2007), Hepatol. Res., 37, 13-17.
[Kobza 2008] Kobza, K.A.; Chaiseeda, K.; Sarath, G.; Takacs, J.M.; Zempleni, J. Biotinyl-methyl 4-(amidomethyl)benzoate is a competitive inhibitor of human biotinidase (2008), J. Nutr. Biochem., 19, 826-832.
[Milankovics 2007] Milankovics, I.; Kamory, E.; Csokay, B.; Fodor, F.; Somogyi, C.; Schuler, A. Mutations causing biotinidase deficiency in children ascertained by newborn screening in Western Hungary (2007), Mol. Genet. Metab., 90, 345-348.
[Vlachos 2008] Vlachos, G.D.; Schulpis, K.H.; Papakonstantinou, E.; Papadakis, M.; Elefsiniotis, I.; Papassotiriou, I.; Antsaklis, A. Maternal chronic hepatitis B virus does not affect neonatal biotinidase activity (2008), Acta Paediatr., 97, 362-365.
[Arslan 2009] Arslan, M.; Vurucu, S.; Balamtekin, N.; Unay, B.; Akin, R.; Kurt, I.; Ozcan, O. The effects of biotin supplementation on serum and liver tissue biotinidase enzyme activity and alopecia in rats which were administrated to valproic acid (2009), Brain Dev., 31, 405-410.
[Yilmaz 2009] Yilmaz, Y.; Tasdemir, H.A.; Paksu, M.S. The influence of valproic acid treatment on hair and serum zinc levels and serum biotinidase activity (2009), Eur. J. Paediatr. Neurol., 13, 439-443.
[Perez-Monjaras 2008] Perez-Monjaras, A.; Cervantes-Roldan, R.; Meneses-Morales, I.; Gravel, R.A.; Reyes-Carmona, S.; Solorzano-Vargas, S.; Gonzalez-Noriega, A.; Leon-Del-Rio, A. Impaired biotinidase activity disrupts holocarboxylase synthetase expression in late onset multiple carboxylase deficiency (2008), J. Biol. Chem., 283, 34150-34158.
[Kang 2010] Kang, U.B.; Ahn, Y.; Lee, J.W.; Kim, Y.H.; Kim, J.; Yu, M.H.; Noh, D.Y.; Lee, C. Differential profiling of breast cancer plasma proteome by isotope-coded affinity tagging method reveals biotinidase as a breast cancer biomarker (2010), BMC Cancer, 10, 114.
[Angaroni 2010] Angaroni, C.J.; Giner-Ayala, A.N.; Hill, L.P.; Guelbert, N.B.; Paschini-Capra, A.E.; de Kremer, R.D. Evaluation of the biotinidase activity in hepatic glycogen storage disease patients. Undescribed genetic finding associated with atypical enzymatic behavior: an outlook (2010), J. Inherit. Metab. Dis., 33 Suppl 2, S289-S294.
[Milankovics 2010] Milankovics, I.; Nemeth, K.; Somogyi, C.; Schuler, A.; Fekete, G. High frequencies of biotinidase (BTD) gene mutations in the Hungarian population (2010), J. Inherit. Metab. Dis., 33 Suppl 3, S289-S292.
[Xia 2011] Xia, B.; Yang, L.Q.; Huang, H.Y.; Pang, L.; Hu, G.H.; Liu, Q.C.; Yuan, J.H.; Liu, J.J.; Xia, Y.B.; Zhuang, Z.X. Chromium(VI) causes down regulation of biotinidase in human bronchial epithelial cells by modifications of histone acetylation (2011), Toxicol. Lett., 205, 140-145.
[So 2012] So, A.K.; Kaur, J.; Kak, I.; Assi, J.; MacMillan, C.; Ralhan, R.; Walfish, P.G. Biotinidase is a novel marker for papillary thyroid cancer aggressiveness (2012), PLoS ONE, 7, e40956.